MNXR161779: Phospholipid: diacylglycerol acyltransferase (18:1(9Z)/20:5(5Z,8Z,11Z,14Z,17Z)/22:6(4Z,7Z,10Z,13Z,16Z,19Z))

Reaction: 1,2-Diacyl-sn-glycerol(18:1(9Z)/20:5(5Z,8Z,11Z,14Z,17Z)) (MNXM1091549) + Phosphatidylcholine(18:2(9Z,12Z)/22:6(4Z,7Z,10Z,13Z,16Z,19Z)) (MNXM1093791) = 1-18:2(9Z,12Z)-2-lysophosphatidylcholine (MNXM1091653) + Triacylglycerol (18:1(9Z)/20:5(5Z,8Z,11Z,14Z,17Z)/22:6(4Z,7Z,10Z,13Z,16Z,19Z)) (MNXM1094219)
Not balanced or not checked.

The same reaction in each source database:
- BiGG PLDAGAT_OLE_EPA_DHA_PC_8_c (Phospholipid: diacylglycerol acyltransferase (18:1(9Z)/20:5(5Z,8Z,11Z,14Z,17Z)/22:6(4Z,7Z,10Z,13Z,16Z,19Z))): 1-18:2(9Z,12Z)-2-lysophosphatidylcholine + Triacylglycerol (18:1(9Z)/20:5(5Z,8Z,11Z,14Z,17Z)/22:6(4Z,7Z,10Z,13Z,16Z,19Z)) = 1,2-Diacyl-sn-glycerol(18:1(9Z)/20:5(5Z,8Z,11Z,14Z,17Z)) + Phosphatidylcholine(18:2(9Z,12Z)/22:6(4Z,7Z,10Z,13Z,16Z,19Z))
